Pregnadienes
Homo sapiens, Comparative Toxicogenomics Database, MeSH D011245

Pregnadienes analog results in decreased expression of protein:
- KLK3 (PMID 11118046)

Pregnadienes analog results in decreased activity of protein:
- SRD5A2 (PMID 18644453)

Interactions in context:
- Pregnadienes analog binds to and results in increased activity of AR protein (PMID 11118046)
- Pregnadienes analog inhibits the reaction [Dihydrotestosterone results in increased activity of AR protein] (PMID 11118046)
- Pregnadienes analog inhibits the reaction [Metribolone binds to AR protein] (PMID 11118046)

Effects on cell and tissue processes:
- Pregnadienes analog results in decreased androgen biosynthetic process, in Prostate, Cell Line, Tumor (PMID 11118046)
- [Pregnadienes analog results in decreased androgen biosynthetic process] which results in decreased chemical synthesis of Dihydrotestosterone, in Prostate, Cell Line, Tumor (PMID 11118046)
- Pregnadienes analog inhibits the reaction [Dihydrotestosterone results in increased positive regulation of cell population proliferation], in Prostate, Cell Line, Tumor (PMID 11118046)
- Pregnadienes analog inhibits the reaction [Testosterone results in increased positive regulation of cell population proliferation], in Prostate, Cell Line, Tumor (PMID 11118046)
- Pregnadienes analog results in increased positive regulation of cell population proliferation, in Prostate, Cell Line, Tumor (PMID 11118046)
